GTS1 (SGD:S000003149)
Organism: Saccharomyces cerevisiae S288C
Type: Gene Ontology causal activity model

Annotated activities:
- GTS1 has DNA-binding transcription factor binding; input SFL1 [PMID 16911513]
- GTS1 has GTPase activator activity [PMID 17449140]
- GTS1 acts in endocytosis [PMID 17449140]
- GTS1 acts in negative regulation of phosphatidylinositol biosynthetic process [PMID 18208507]
- GTS1 acts in positive regulation of transcription by RNA polymerase II [PMID 12782635]
- GTS1 acts in regulation of transcription by RNA polymerase II [PMID 16911513]
- GTS1 has zinc ion binding [PMID 30358795]
Other statements:
- GTS1 (located in actin cortical patch) [PMID 17449140]
- GTS1 (located in cellular bud neck) [PMID 26928762]
- GTS1 (located in nucleus) [PMID 17449140]